γ-linolenate biosynthesis II (animals)

Organism: Homo sapiens
Source: HumanCyc (gene list; steps from MetaCyc)

Identifier: PWY-6000
Synonyms: γ-linolenate biosynthesis II (animals)
Pathway class: γ-Linolenate Biosynthesis
Part of: arachidonate biosynthesis III (6-desaturase, mammals)
Expected taxonomic range: Opisthokonta
Key reactions: linoleoyl-CoA 6-desaturase

Steps:
1. linoleate + coenzyme A + ATP => linoleoyl-CoA + diphosphate + AMP (EC 6.2.1.3; RXN-9673)
   enzyme: Very long-chain acyl-CoA synthetase, encoded by SLC27A2; located in peroxisomal membrane, endoplasmic reticulum, peroxisomal lumen
   enzyme: linoleate:CoA ligase (AMP-forming), encoded by ACSL1
2. linoleoyl-CoA + dioxygen + 2 ferrocytochrome b5 + 2 H+ => γ-linolenoyl-CoA + 2 H2O + 2 ferricytochrome b5 (EC 1.14.19.3; 1.14.19.3-RXN)
   enzyme: linoleoyl-CoA 6-desaturase, encoded by FADS2; located in endoplasmic reticulum membrane, plasma membrane (sensu Animalia)

Genes (6): SLC27A2, ACSL1, FADS2, ACSBG1, ACSBG2, ACSL3
